A KEGG ortholog group

[Functional classification]
* KEGG Orthology (KO) > Brite Hierarchies > Protein families: genetic information processing > Transcription factors
* Transcription factors > Eukaryotic type > Other transcription factors > NAC

Name of this ortholog: NAC domain-containing protein
KEGG ortholog K28551
Symbol: SENU5

[Genes in model organisms]
* Arabidopsis thaliana (thale cress): NAC041, NAC083
* Oryza sativa japonica (Japanese rice): 4327234, 4347530, 4352203

[References]
* Yamaguchi M et al. VND-INTERACTING2, a NAC domain transcription factor, negatively regulates xylem vessel formation in Arabidopsis. Plant Cell 22:1249-63 (2010) doi:10.1105/tpc.108.064048
* John I et al. Cloning and characterization of tomato leaf senescence-related cDNAs. Plant Mol Biol 33:641-51 (1997) PMID:9132056
* Ooka H et al. Comprehensive analysis of NAC family genes in Oryza sativa and Arabidopsis thaliana. DNA Res 10:239-47 (2003) doi:10.1093/dnares/10.6.239
